2,3-hexanedione
Homo sapiens, Comparative Toxicogenomics Database, MeSH C043231

Interactions in context:
- AKR1A1 protein results in increased reduction of 2,3-hexanedione (PMID 10510318)
- AKR1B1 protein results in increased reduction of 2,3-hexanedione (PMID 10510318, 23295224)
- [AKR1B1 protein results in increased reduction of 2,3-hexanedione] which results in increased chemical synthesis of Hexanones (PMID 23295224)
- AKR1B10 protein results in increased reduction of 2,3-hexanedione (PMID 23295224)
- [AKR1B10 protein results in increased reduction of 2,3-hexanedione] which results in increased chemical synthesis of Hexanones (PMID 23295224)
- 8-prenylnaringenin inhibits the reaction [CBR1 protein results in increased reduction of 2,3-hexanedione] (PMID 30849340)
- CBR1 protein results in increased reduction of 2,3-hexanedione (PMID 25541467, 30849340)
- Curcumin inhibits the reaction [CBR1 protein results in increased reduction of 2,3-hexanedione] (PMID 25541467)
- isoxanthohumol inhibits the reaction [CBR1 protein results in increased reduction of 2,3-hexanedione] (PMID 30849340)
- Quercetin inhibits the reaction [CBR1 protein results in increased reduction of 2,3-hexanedione] (PMID 25541467)
- [S-Nitrosoglutathione binds to CBR1 protein] inhibits the reaction [CBR1 protein results in increased metabolism of 2,3-hexanedione] (PMID 23295225)
- xanthohumol inhibits the reaction [CBR1 protein results in increased reduction of 2,3-hexanedione] (PMID 30849340)
